mannose-6-phosphate
organism not stated, Comparative Toxicogenomics Database, MeSH C027693

Interactions in context:
- MPI protein results in increased metabolism of mannose-6-phosphate (PMID 21539312)
- PMM2 protein inhibits the reaction [MPI protein results in increased metabolism of mannose-6-phosphate] (PMID 21539312)
